Large 60S Ribosomal Subunit

Organism: Homo sapiens

Subunits
60S ribosomal protein L3 (RPL3, UniProt P39023). The L3 protein is a component of the large subunit of cytoplasmic ribosomes.
60S ribosomal protein L4 (RPL4, UniProt P36578)
60S ribosomal protein L5 (RPL5, UniProt P46777). Required for rRNA maturation and formation of the 60S ribosomal subunits. This protein binds 5S RNA.
60S ribosomal protein L6 (RPL6, UniProt Q02878). Specifically binds to domain C of the Tax-responsive enhancer element in the long terminal repeat of HTLV-I.
60S ribosomal protein L7a (RPL7A, UniProt P62424)
60S ribosomal protein L7 (RPL7, UniProt P18124). Binds to G-rich structures in 28S rRNA and in mRNAs. Plays a regulatory role in the translation apparatus; inhibits cell-free translation of mRNAs.
60S ribosomal protein L8 (RPL8, UniProt P62917)
60S ribosomal protein L9 (RPL9, UniProt P32969)
60S ribosomal protein L10a (RPL10A, UniProt P62906)
60S ribosomal protein L10 (RPL10, UniProt P27635)
60S ribosomal protein L11 (RPL11, UniProt P62913). Binds to 5S ribosomal RNA (By similarity). Required for rRNA maturation and formation of the 60S ribosomal subunits. Promotes nucleolar location of PML (By similarity).
60S ribosomal protein L12 (RPL12, UniProt P30050). Binds directly to 26S ribosomal RNA.
60S ribosomal protein L13a (RPL13A, UniProt P40429). Associated with ribosomes but is not required for canonical ribosome function and has extra-ribosomal functions. Component of the GAIT (gamma interferon-activated inhibitor of translation) complex which mediates interferon-gamma-induced transcript-selective translation inhibition in inflammation processes. Upon interferon-gamma activation and subsequent phosphorylation dissociates from the ribosome and assembles into the GAIT complex which binds to stem loop-containing GAIT elements in the 3'-UTR of diverse inflammatory mRNAs (such as ceruplasmin) and suppresses their translation. In the GAIT complex interacts with m7G cap-bound eIF4G at or near the eIF3-binding site and blocks the recruitment of the 43S ribosomal complex. Involved in methylation of rRNA.
60S ribosomal protein L13 (RPL13, UniProt P26373)
60S ribosomal protein L14 (RPL14, UniProt P50914)
60S ribosomal protein L15 (RPL15, UniProt P61313)
60S ribosomal protein L17 (RPL17, UniProt P18621)
60S ribosomal protein L18a (RPL18A, UniProt Q02543)
60S ribosomal protein L18 (RPL18, UniProt Q07020)
60S ribosomal protein L19 (RPL19, UniProt P84098)
60S ribosomal protein L21 (RPL21, UniProt P46778)
60S ribosomal protein L22 (RPL22, UniProt P35268)
60S ribosomal protein L23a (RPL23A, UniProt P62750). This protein binds to a specific region on the 26S rRNA.
60S ribosomal protein L23 (RPL23, UniProt P62829)
60S ribosomal protein L24 (RPL24, UniProt P83731)
60S ribosomal protein L26 (RPL26, UniProt P61254)
60S ribosomal protein L27a (RPL27A, UniProt P46776)
60S ribosomal protein L27 (RPL27, UniProt P61353)
60S ribosomal protein L28 (RPL28, UniProt P46779)
60S ribosomal protein L29 (RPL29, UniProt P47914)
60S ribosomal protein L30 (RPL30, UniProt P62888)
60S ribosomal protein L31 (RPL31, UniProt P62899)
60S ribosomal protein L32 (RPL32, UniProt P62910)
60S ribosomal protein L34 (RPL34, UniProt P49207)
60S ribosomal protein L35a (RPL35A, UniProt P18077). Required for the proliferation and viability of hematopoietic cells. Plays a role in 60S ribosomal subunit formation. The protein was found to bind to both initiator and elongator tRNAs and consequently was assigned to the P site or P and A site.
60S ribosomal protein L35 (RPL35, UniProt P42766)
60S ribosomal protein L36a (RPL36A, UniProt P83881)
60S ribosomal protein L36 (RPL36, UniProt Q9Y3U8)
60S ribosomal protein L37a (RPL37A, UniProt P61513)
60S ribosomal protein L37 (RPL37, UniProt P61927). Binds to the 23S rRNA.
60S ribosomal protein L38 (RPL38, UniProt P63173)
60S ribosomal protein L39 (RPL39, UniProt P62891)
Ubiquitin-60S ribosomal protein L40 (UBA52, UniProt P62987). Ubiquitin: Exists either covalently attached to another protein, or free (unanchored). When covalently bound, it is conjugated to target proteins via an isopeptide bond either as a monomer (monoubiquitin), a polymer linked via different Lys residues of the ubiquitin (polyubiquitin chains) or a linear polymer linked via the initiator Met of the ubiquitin (linear polyubiquitin chains). Polyubiquitin chains, when attached to a target protein, have different functions depending on the Lys residue of the ubiquitin that is linked: Lys-6-linked may be involved in DNA repair; Lys-11-linked is involved in ERAD (endoplasmic reticulum-associated degradation) and in cell-cycle regulation; Lys-29-linked is involved in lysosomal degradation; Lys-33-linked is involved in kinase modification; Lys-48-linked is involved in protein degradation via the proteasome; Lys-63-linked is involved in endocytosis, DNA-damage responses as well as in signaling processes leading to activation of the transcription factor NF-kappa-B. Linear polymer chains formed via attachment by the initiator Met lead to cell signaling. Ubiquitin is usually conjugated to Lys residues of target proteins, however, in rare cases, conjugation to Cys or Ser residues has been observed. When polyubiquitin is free (unanchored-polyubiquitin), it also has distinct roles, such as in activation of protein kinases, and in signaling.
60S ribosomal protein L41 (RPL41, UniProt P62945). Interacts with the beta subunit of protein kinase CKII and stimulates phosphorylation of DNA topoisomerase II alpha by CKII.
60S acidic ribosomal protein P0 (RPLP0, UniProt P05388). Ribosomal protein P0 is the functional equivalent of E.coli protein L10.
60S acidic ribosomal protein P1 (RPLP1, UniProt P05386). Plays an important role in the elongation step of protein synthesis.
60S acidic ribosomal protein P2 (RPLP2, UniProt P05387). Plays an important role in the elongation step of protein synthesis.

Reactions it takes part in
L-Alanyl-tRNA(Ala) + [Large 60S Ribosomal Subunit:Small 40S Ribosomal Subunit:mRNA] => [L-Alanyl-tRNA(Ala):Large 60S Ribosomal Subunit:Small 40S Ribosomal Subunit:mRNA]
L-Arginyl-tRNA(Arg) + [Large 60S Ribosomal Subunit:Small 40S Ribosomal Subunit:mRNA] => [L-Arginyl-tRNA(Arg):Large 60S Ribosomal Subunit:Small 40S Ribosomal Subunit:mRNA]
L-Asparaginyl-tRNA(Asn) + [Large 60S Ribosomal Subunit:Small 40S Ribosomal Subunit:mRNA] => [L-Asparaginyl-tRNA(Asn):Large 60S Ribosomal Subunit:Small 40S Ribosomal Subunit:mRNA]
L-Aspartyl-tRNA(Asp) + [Large 60S Ribosomal Subunit:Small 40S Ribosomal Subunit:mRNA] => [L-Aspartyl-tRNA(Asp):Large 60S Ribosomal Subunit:Small 40S Ribosomal Subunit:mRNA]
L-Cysteinyl-tRNA(Cys) + [Large 60S Ribosomal Subunit:Small 40S Ribosomal Subunit:mRNA] => [L-Cysteinyl-tRNA(Cys):Large 60S Ribosomal Subunit:Small 40S Ribosomal Subunit:mRNA]
L-Glutaminyl-tRNA(Gln) + [Large 60S Ribosomal Subunit:Small 40S Ribosomal Subunit:mRNA] => [L-Glutaminyl-tRNA(Gln):Large 60S Ribosomal Subunit:Small 40S Ribosomal Subunit:mRNA]
L-Glutamyl-tRNA(Glu) + [Large 60S Ribosomal Subunit:Small 40S Ribosomal Subunit:mRNA] => [L-Glutamyl-tRNA(Glu):Large 60S Ribosomal Subunit:Small 40S Ribosomal Subunit:mRNA]
Glycyl-tRNA(Gly) + [Large 60S Ribosomal Subunit:Small 40S Ribosomal Subunit:mRNA] => [Glycyl-tRNA(Gly):Large 60S Ribosomal Subunit:Small 40S Ribosomal Subunit:mRNA]
L-Histidyl-tRNA(His) + [Large 60S Ribosomal Subunit:Small 40S Ribosomal Subunit:mRNA] => [L-Histidyl-tRNA(His):Large 60S Ribosomal Subunit:Small 40S Ribosomal Subunit:mRNA]
L-Isoleucyl-tRNA(Ile) + [Large 60S Ribosomal Subunit:Small 40S Ribosomal Subunit:mRNA] => [L-Isoleucyl-tRNA(Ile):Large 60S Ribosomal Subunit:Small 40S Ribosomal Subunit:mRNA]
L-Leucyl-tRNA(Leu) + [Large 60S Ribosomal Subunit:Small 40S Ribosomal Subunit:mRNA] => [L-Leucyl-tRNA(Leu):Large 60S Ribosomal Subunit:Small 40S Ribosomal Subunit:mRNA]
L-Lysyl-tRNA(Lys) + [Large 60S Ribosomal Subunit:Small 40S Ribosomal Subunit:mRNA] => [L-Lysyl-tRNA(Lys):Large 60S Ribosomal Subunit:Small 40S Ribosomal Subunit:mRNA]
L-Methionyl-tRNA(Met) + [Large 60S Ribosomal Subunit:Small 40S Ribosomal Subunit:mRNA] => [L-Methionyl-tRNA(Met):Large 60S Ribosomal Subunit:Small 40S Ribosomal Subunit:mRNA]
L-Phenylalanyl-tRNA(Phe) + [Large 60S Ribosomal Subunit:Small 40S Ribosomal Subunit:mRNA] => [L-Phenylalanyl-tRNA(Phe):Large 60S Ribosomal Subunit:Small 40S Ribosomal Subunit:mRNA]
L-Prolyl-tRNA(Pro) + [Large 60S Ribosomal Subunit:Small 40S Ribosomal Subunit:mRNA] => [L-Prolyl-tRNA(Pro):Large 60S Ribosomal Subunit:Small 40S Ribosomal Subunit:mRNA]
L-Seryl-tRNA(Ser) + [Large 60S Ribosomal Subunit:Small 40S Ribosomal Subunit:mRNA] => [L-Seryl-tRNA(Ser):Large 60S Ribosomal Subunit:Small 40S Ribosomal Subunit:mRNA]
L-Threonyl-tRNA(Thr) + [Large 60S Ribosomal Subunit:Small 40S Ribosomal Subunit:mRNA] => [L-Threonyl-tRNA(Thr):Large 60S Ribosomal Subunit:Small 40S Ribosomal Subunit:mRNA]
L-Tryptophyl-tRNA(Trp) + [Large 60S Ribosomal Subunit:Small 40S Ribosomal Subunit:mRNA] => [L-Tryptophyl-tRNA(Trp):Large 60S Ribosomal Subunit:Small 40S Ribosomal Subunit:mRNA]
L-Tyrosyl-tRNA(Tyr) + [Large 60S Ribosomal Subunit:Small 40S Ribosomal Subunit:mRNA] => [L-Tyrosyl-tRNA(Tyr):Large 60S Ribosomal Subunit:Small 40S Ribosomal Subunit:mRNA]
L-Valyl-tRNA(Val) + [Large 60S Ribosomal Subunit:Small 40S Ribosomal Subunit:mRNA] => [L-Valyl-tRNA(Val):Large 60S Ribosomal Subunit:Small 40S Ribosomal Subunit:mRNA]